Curated chemical-gene interactions, Comparative Toxicogenomics Database
Organism: Rattus norvegicus

Interactions in context:
- the compound inhibits the reaction [Rotenone results in increased expression of CD86 mRNA] (PMID 30408497)
- the compound inhibits the reaction [Rotenone results in increased expression of HRH4 mRNA] (PMID 30408497)
- the compound inhibits the reaction [Rotenone results in increased expression of IL1B mRNA] (PMID 30408497)
- the compound inhibits the reaction [Rotenone results in increased expression of IL1B protein] (PMID 30408497)
- [the compound co-treated with Rotenone] results in increased expression of MRC1 mRNA (PMID 30408497)
- the compound inhibits the reaction [Rotenone results in increased expression of TNF mRNA] (PMID 30408497)
- the compound inhibits the reaction [Rotenone results in increased expression of TNF protein] (PMID 30408497)

Effects on cell and tissue processes:
- the compound inhibits the reaction [[Rotenone affects dopamine metabolic process] which results in decreased abundance of Dopamine], in Neostriatum (PMID 30408497)
- the compound inhibits the reaction [Trinitrobenzenesulfonic Acid results in increased histamine secretion], in Colon (PMID 24561612)
- the compound inhibits the reaction [Rotenone results in increased Lewy body formation], in Pars Compacta (PMID 30408497)
- the compound inhibits the reaction [Rotenone results in increased microglial cell activation], in Mesencephalon (PMID 30408497)
- the compound inhibits the reaction [Rotenone results in increased microglial cell proliferation], in Pars Compacta (PMID 30408497)

Compound: 1-((5-chloro-1H-indol-2-yl)carbonyl)-4-methylpiperazine (MeSH C484309)
